trienomycin G
Mus musculus, Comparative Toxicogenomics Database, MeSH C455264

Effects on cell and tissue processes:
- trienomycin G inhibits the reaction [[Lipopolysaccharides results in increased nitric oxide biosynthetic process] which results in increased abundance of Nitric Oxide], in Cell Line, Tumor (PMID 12003002)
